L-lysine biosynthesis via DAP pathway in Ruegeria pomeroyi (strain ATCC 700808 / DSM 15171 / DSS-3) (Silicibacter pomeroyi)

Class: Amino-acid biosynthesis

Sub-pathway: (S)-tetrahydrodipicolinate from L-aspartate
Step 3 of 4: 4-hydroxy-tetrahydrodipicolinate synthase, gene dapA (SPO3556), UniProt Q5LMK7, EC 4.3.3.7
  L-aspartate 4-semialdehyde + pyruvate = (2S,4S)-4-hydroxy-2,3,4,5-tetrahydrodipicolinate + H2O + H(+) [RHEA:34171]
  Location: Cytoplasm
  Function: Catalyzes the condensation of (S)-aspartate-beta-semialdehyde [(S)-ASA] and pyruvate to 4-hydroxy-tetrahydrodipicolinate (HTPA).
  Evidence for the pathway: by sequence model
Step 4 of 4: 4-hydroxy-tetrahydrodipicolinate reductase, gene dapB (SPO3834), UniProt Q5LLT7, EC 1.17.1.8
  (S)-2,3,4,5-tetrahydrodipicolinate + NAD(+) + H2O = (2S,4S)-4-hydroxy-2,3,4,5-tetrahydrodipicolinate + NADH + H(+) [RHEA:35323]
  (S)-2,3,4,5-tetrahydrodipicolinate + NADP(+) + H2O = (2S,4S)-4-hydroxy-2,3,4,5-tetrahydrodipicolinate + NADPH + H(+) [RHEA:35331]
  Location: Cytoplasm
  Function: Catalyzes the conversion of 4-hydroxy-tetrahydrodipicolinate (HTPA) to tetrahydrodipicolinate.
  Evidence for the pathway: by sequence model

Sub-pathway: LL-2,6-diaminopimelate from (S)-tetrahydrodipicolinate (succinylase route)
Step 1 of 3: 2,3,4,5-tetrahydropyridine-2,6-dicarboxylate N-succinyltransferase, gene dapD (SPO3337), UniProt Q5LN75, EC 2.3.1.117
  (S)-2,3,4,5-tetrahydrodipicolinate + succinyl-CoA + H2O = (S)-2-succinylamino-6-oxoheptanedioate + CoA [RHEA:17325]
  Location: Cytoplasm
  Evidence for the pathway: by sequence model
Step 3 of 3: Succinyl-diaminopimelate desuccinylase, gene dapE (SPO3332), UniProt Q5LN80, EC 3.5.1.18
  N-succinyl-(2S,6S)-2,6-diaminopimelate + H2O = (2S,6S)-2,6-diaminopimelate + succinate [RHEA:22608]
  Cofactors: Zn(2+), Co(2+)
  Evidence for the pathway: by sequence model
